A KEGG ortholog group

[Pathways]
* Transcriptional misregulation in cancer (map05202)

[Functional classification]
* KEGG Orthology (KO) > Brite Hierarchies > Protein families: genetic information processing > Transcription factors
* Transcription factors > Eukaryotic type > Zinc finger > Cys2His2 SP/KLF family and related proteins

This ortholog is krueppel-like factor 3.
KEGG ortholog K15605
Symbol: KLF3

[Genes in model organisms]
* Homo sapiens (human): KLF3
* Mus musculus (house mouse): Klf3
* Rattus norvegicus (rat): Klf3
* Danio rerio (zebrafish): klf3

[References]
* Suske G et al. Mammalian SP/KLF transcription factors: bring in the family. Genomics 85:551-6 (2005) doi:10.1016/j.ygeno.2005.01.005
